A compound

Properties:
* Formula: C7H11N3O2
* Exact mass: 169.0851
* Mol weight: 169.18

Reactions:
* L-Histidine + S-Adenosyl-L-methionine <=> this compound + S-Adenosyl-L-homocysteine (R01159, EC 2.1.1.-)
* ATP + this compound + beta-Alanine <=> ADP + Orthophosphate + beta-Alanyl-N(pi)-methyl-L-histidine (R03286, EC 6.3.2.11)
* beta-Alanyl-N(pi)-methyl-L-histidine + H2O <=> beta-Alanine + this compound (R03288, EC 3.4.13.20, 3.4.13.5)

Pathways:
* Histidine metabolism (map00340)
* Metabolic pathways (map01100)

Name of this compound: N(pi)-Methyl-L-histidine
KEGG compound C01152
Also called: N-pros-Methyl-L-histidine; 3-Methylhistidine; 1-Methylhistidine

Cross-references:
* CAS: 368-16-1
* PubChem: 4381
* ChEBI: 27596
* PDB-CCD: MHS[PDBj]
* J-GLOBAL: J111.364J
